Pik3cd-Pik3r2 complex
Organism: Mus musculus
Source: CORUM 5.0

Subunits:
- Pik3cd
- Pik3r2